*Aminosugars metabolism in an unnamed organism
Subsystem of  (BioModels MODEL2408040003), a genome-scale metabolic model of an unnamed organism. It holds 8 reactions and 8 genes.

1. Hexokinase, EC 2.7.1.1
   ATP + N-acetyl glucosamine => ADP + H + N Acetyl D glucosamine 6 phosphate  (glycosome)
   Genes: LdBPK_210300 or LdBPK_210310

2. N-acetylglucosamine-6-phosphate deacetylase, EC 3.5.1.25
   H2O + N Acetyl D glucosamine 6 phosphate => D Glucosamine 6 phosphate + Acetate  (glycosome)
   Genes: LdBPK_360040

3. glucosamine-6-phosphate deaminase; glycosomal, EC 3.5.99.6
   H2O + D Glucosamine 6 phosphate <=> Ammonium + D Fructose 6 phosphate  (glycosome)
   Genes: LdBPK_323460

4. Hexokinase, EC 2.7.1.1
   ATP + glucosamine => ADP + H + D Glucosamine 6 phosphate  (glycosome)
   Genes: LdBPK_210300 or LdBPK_210310

5. glutamine-fructose-6-phosphate transaminase, EC 2.6.1.16
   D Fructose 6 phosphate + L_Glutamine => D Glucosamine 6 phosphate + L_Glutamate  (cytosol)
   Genes: LdBPK_060980

6. N-acetylglucosamine-6-phosphate synthase, EC 2.3.1.4
   Acetyl_CoA + D Glucosamine 6 phosphate => H + N Acetyl D glucosamine 6 phosphate + Coenzyme_A  (cytosol)
   Genes: LdBPK_283250

7. phosphoacetylglucosamine mutase, EC 5.4.2.3
   N Acetyl D glucosamine 6 phosphate <=> N Acetyl D glucosamine 1 phosphate  (cytosol)
   Genes: LdBPK_070930

8. UDP-N-acetylglucosamine diphosphorylase, EC 2.7.7.23
   H + N Acetyl D glucosamine 1 phosphate + UTP <=> Diphosphate + UDP N acetyl D glucosamine  (cytosol)
   Genes: LdBPK_332650

Genes: LdBPK_210300, LdBPK_210310, LdBPK_283250, LdBPK_360040, LdBPK_070930, LdBPK_323460, LdBPK_060980, LdBPK_332650